Compound: dTTP
KEGG compound C00459
Also called: Deoxythymidine triphosphate; Deoxythymidine 5'-triphosphate; TTP

Properties:
- Formula: C10H17N2O14P3
- Exact mass: 481.9893
- Mol weight: 482.17

Reactions:
- dTTP + DNA <=> Diphosphate + DNA (R00378, EC 2.7.7.7)
- ATP + dTDP <=> ADP + dTTP (R02093, EC 2.7.4.6)
- dTTP + H2O <=> dTDP + Orthophosphate (R02095, EC 3.6.1.39, 3.6.1.5)
- dTTP + D-Glucose 1-phosphate <=> Diphosphate + dTDP-glucose (R02328, EC 2.7.7.24)
- dTTP + alpha-D-Galactose 1-phosphate <=> Diphosphate + dTDP-galactose (R02329, EC 2.7.7.32)
- dTTP + H2O <=> dTMP + Diphosphate (R11323, EC 3.6.1.9, 3.6.1.-)

Pathways:
- Pyrimidine metabolism (map00240)
- Metabolic pathways (map01100)
- Nucleotide metabolism (map01232)

Modules:
- Pyrimidine deoxyribonucleotide biosynthesis, UDP => dTTP (M00938)

Classification:
- Compounds with biological roles > Nucleic acids > Nucleotides > Deoxyribonucleotides

Cross-references:
- PubChem: 3743
- ChEBI: 18077
- PDB-CCD: TTP[PDBj]
- J-GLOBAL: J193.870C
